Enzyme class EC 1.98.-.-: Oxidoreductases > Enzymes using H2 as reductant

Members:

- EC 1.98.1.-: Other oxidoreductases
